vitexin beta-glucosyltransferase
Rhea reaction RHEA:21956

Enzyme classification: EC 2.4.1.105, vitexin beta-glucosyltransferase
Equation: vitexin + UDP-alpha-D-glucose = vitexin 2''-O-beta-D-glucoside + UDP + H(+)
Left side:
- vitexin [vitexin-7-olate]: CHEBI:57963; formula C21H19O10, charge -1; SMILES O=c1cc(-c2ccc(O)cc2)oc2c([C@@H]3O[C@H](CO)[C@@H](O)[C@H](O)[C@H]3O)c([O-])cc(O)c12
- UDP-alpha-D-glucose [UDP-α-D-glucose(2−)]: CHEBI:58885; formula C15H22N2O17P2, charge -2; SMILES O=c1ccn([C@@H]2O[C@H](COP(=O)([O-])OP(=O)([O-])O[C@H]3O[C@H](CO)[C@@H](O)[C@H](O)[C@H]3O)[C@@H](O)[C@H]2O)c(=O)[nH]1
Right side:
- vitexin 2''-O-beta-D-glucoside [vitexin 2''-O-β-D-glucoside(1−)]: CHEBI:57842; formula C27H29O15, charge -1; SMILES O=c1cc(-c2ccc(O)cc2)oc2c([C@@H]3O[C@H](CO)[C@@H](O)[C@H](O)[C@H]3O[C@@H]3O[C@H](CO)[C@@H](O)[C@H](O)[C@H]3O)c([O-])cc(O)c12
- UDP [UDP(3−)]: CHEBI:58223; formula C9H11N2O12P2, charge -3; SMILES O=c1ccn([C@@H]2O[C@H](COP(=O)([O-])OP(=O)([O-])[O-])[C@@H](O)[C@H]2O)c(=O)[nH]1
- H(+) [hydron]: CHEBI:15378; formula H, charge 1; SMILES [H+]
Reaction SMILES (left to right): O=C1C=C(C2=CC=C(O)C=C2)OC2=C([C@@H]3O[C@H](CO)[C@@H](O)[C@H](O)[C@H]3O)C([O-])=CC(O)=C12.O=C1C=CN([C@@H]2O[C@H](COP(=O)([O-])OP(=O)([O-])O[C@H]3O[C@H](CO)[C@@H](O)[C@H](O)[C@H]3O)[C@@H](O)[C@H]2O)C(=O)N1>>O=C1C=C(C2=CC=C(O)C=C2)O/C2=C([C@@H]3O[C@H](CO)[C@@H](O)[C@H](O)[C@H]3O[C@@H]3O[C@H](CO)[C@@H](O)[C@H](O)[C@H]3O)\C([O-])=C/C(O)=C\12.O=C1C=CN([C@@H]2O[C@H](COP(=O)([O-])OP(=O)([O-])[O-])[C@@H](O)[C@H]2O)C(=O)N1.[H+]
Status: approved, chemically balanced.
Gene Ontology function: GO:0050395 vitexin beta-glucosyltransferase activity
Cross-references: MetaCyc VITEXIN-BETA-GLUCOSYLTRANSFERASE-RXN; KEGG R03565
Comment: Published in: Heinsbroek, R., Van Brederode, J., Van Nigtevecht, G., Maas, J., Kamsteeg, J., Besson, E. and Chopin, J. The 2′′-O-glucosylation of vitexin and isovitexin in petals of Silene alba is catalysed by two dfferent enzymes. Phytochemistry 19 (1980) 1935–1937.
